Pathway: XMP biosynthesis via salvage pathway
Organism: Brucella abortus (strain 2308)

Class: Purine metabolism

Sub-pathway: XMP from xanthine
Step 1 of 1: Xanthine-guanine phosphoribosyltransferase, gene gpt (BAB1_1066), UniProt Q2YQ27, EC 2.4.2.-, 2.4.2.22
  guanine + 5-phospho-alpha-D-ribose 1-diphosphate => GMP + diphosphate [RHEA:25424]
  xanthine + 5-phospho-alpha-D-ribose 1-diphosphate => XMP + diphosphate [RHEA:10800]
  hypoxanthine + 5-phospho-alpha-D-ribose 1-diphosphate => IMP + diphosphate [RHEA:17973]
  Cofactors: Mg(2+)
  Location: Cell inner membrane; Peripheral membrane protein
  Evidence for the pathway: by sequence model
